β2-adrenoceptor
Class: G protein-coupled receptor
Family: Adrenoceptors
Genes: human ADRB2; mouse Adrb2; rat Adrb2

Ligands:
- Endogenous: (-)-adrenaline (agonist, full agonist; pKi 5.4-6.2; human; PMID 2849109, 9295336, 9131260, 14730417, 20590599, 25324048)
- Endogenous: (-)-noradrenaline (agonist; pKi 4.6-5.4; human; PMID 2849109, 10531390, 9131260, 14730417, 20590599)
- Endogenous: Zn2+ (allosteric modulator, negative; pKi 3.3; human; PMID 12409304, 11752207)
- Endogenous: Zn2+ (allosteric modulator, positive; pKi 5.3; human; PMID 12409304, 11752207)
- Approved drug: (-)-adrenaline (agonist, full agonist; pEC50 6.8-8.4; human; PMID 12920204, 20590599, 35732075)
- Approved drug: (-)-noradrenaline (agonist; pEC50 5.4-6.4; human; PMID 20590599, 35732075)
- Approved drug: acebutolol (agonist, partial agonist; pKi 5.7-6.1; human; PMID 15655528, 21865315, 41485077)
- Approved drug: acebutolol (agonist, partial agonist; pEC50 6.0-6.5; human; PMID 14645666, 41485077)
- Approved drug: alprenolol (agonist, partial agonist; pEC50 8.5-9.7; human; PMID 14645666, 41485077, 41289653, 15044629)
- Approved drug: alprenolol (agonist, partial agonist; pKd 8.8-9.5; human; PMID 15655528, 9131260, 14730417, 41485077, 41289653, 21870877)
- Approved drug: carazolol (agonist, partial agonist; pKi 9.9-10.5; human; PMID 20590599, 26385885, 41485077)
- Approved drug: carazolol (agonist, partial agonist; pEC50 9.8-10.3; human; PMID 20590599, 26385885, 41485077)
- Approved drug: carvedilol (agonist, partial agonist; pEC50 9.1-9.4; human; PMID 14645666, 41485077)
- Approved drug: carvedilol (agonist, partial agonist; pKi 9.4-10.6; human; PMID 15655528, 10411574, 28400472, 10372227, 40887869, 41485077)
- Approved drug: dobutamine (agonist, partial agonist; pKi 5.8-5.9; human; PMID 10531390, 20590599)
- Approved drug: dobutamine (agonist, partial agonist; pEC50 6.3; human; PMID 20590599, 35732075)
- Approved drug: fenoterol (agonist; pKi 6.1-7.0; human; PMID 14730417, 20590599, 24454993, 25324048, 40887869)
- Approved drug: fenoterol (agonist; pEC50 6.1-9.6; human; PMID 20590599, 35732075, 40887869, 36495629)
- Approved drug: formoterol (agonist, selective; pEC50 8.6-10.1; human; PMID 20590599, 15324892, 25324048, 16434564, 40887869)
- Approved drug: formoterol (agonist; pKi 5.6-8.6; human; PMID 10531390, 14730417, 20590599, 40887869)
- Approved drug: indacaterol (agonist; pEC50 8.1-9.3; human; PMID 16434564, 40887869)
- Approved drug: indacaterol (agonist; pKi 7.4-7.9; human; PMID 22932315, 16434564, 40887869, 23131596)
- Approved drug: isoprenaline (agonist; pEC50 7.8-8.8; human; PMID 12920204, 20590599, 12237261, 35732075, 15044629)
- Approved drug: isoprenaline (agonist, non-selective; pKi 6.3-7.0; human; PMID 8982677, 10531390, 9131260, 14730417, 20590599, 12237261, 23131596)
- Approved drug: labetalol (agonist, partial agonist; pKi 8.0-8.3; human; PMID 15655528, 21865315, 41485077)
- Approved drug: labetalol (agonist, partial agonist; pEC50 8.1-8.9; human; PMID 14645666, 41485077, 15044629)
- Approved drug: mirabegron (agonist; pEC50 5.0-6.2; human; PMID 17293563, 32813332, 37656760)
- Approved drug: mirabegron (agonist; pEC50 5.0; rat; PMID 32813332)
- Approved drug: olodaterol (agonist; pKi 8.7; human; PMID 40887869)
- Approved drug: olodaterol (agonist, selective; pEC50 9.4-10.0; human; PMID 20371707, 40887869)
- Approved drug: oxprenolol (agonist, partial agonist; pEC50 9.1-9.6; human; PMID 9131260, 20590599, 41485077, 41289653)
- Approved drug: oxprenolol (agonist, partial agonist; pKi 8.8-9.4; human; PMID 9131260, 20590599, 41485077, 41289653)
- Approved drug: pindolol (agonist, partial agonist, non-selective; pKi 8.3-9.5; human; PMID 9131260, 14730417, 20590599, 17804228, 41485077, 41289653, 21870877)
- Approved drug: pindolol (agonist, partial agonist; pEC50 9.1-9.7; human; PMID 14645666, 20590599, 24608857, 41485077, 41289653)
- Approved drug: procaterol (agonist; pKi 7.1-7.2; human; PMID 10531390, 20590599)
- Approved drug: procaterol (agonist, selective; pEC50 8.4; human; PMID 20590599)
- Approved drug: salbutamol (agonist, partial agonist; pEC50 6.3-8.7; human; PMID 12920204, 20590599, 12237261, 35732075, 25324048, 40887869, 31624135, 15044629)
- Approved drug: salbutamol (agonist, partial agonist, selective; pKi 5.3-6.3; human; PMID 10531390, 15655528, 14730417, 20590599, 22182578, 35732075, 25324048, 40887869, 31624135, 23131596)
- Approved drug: salmeterol (agonist, partial agonist, selective; pKi 6.8-9.6; human; PMID 10531390, 15655528, 14730417, 20590599, 35732075, 25324048, 40887869, 31624135, 23131596)
- Approved drug: salmeterol (agonist, partial agonist; pEC50 8.2-10.4; human; PMID 20590599, 35732075, 25324048, 16434564, 40887869, 31624135, 15044629)
- Approved drug: terbutaline (agonist, partial agonist; pEC50 6.6-8.3; human; PMID 12920204, 20590599, 40887869)
- Approved drug: terbutaline (agonist, partial agonist, selective; pKi 4.8-5.6; human; PMID 15655528, 14730417, 20590599, 40887869)
- Approved drug: vibegron (agonist; pEC50 5.0; human; PMID 37656760)
- Approved drug: vilanterol (agonist, selective; pEC50 9.4-10.3; human; PMID 20462258, 40887869)
- Approved drug: vilanterol (agonist; pKi 9.0-9.4; human; PMID 40887869, 23131596)
- Approved drug: acebutolol (antagonist, partial agonist; pKi 5.7-6.1; human; PMID 15655528, 21865315, 41485077)
- Approved drug: alprenolol (antagonist, partial agonist; pKi 9.0-9.2; human; PMID 15655528, 41485077, 41289653, 21870877)
- Approved drug: alprenolol (antagonist, partial agonist; pKi 9.0; human; PMID 15655528)
- Approved drug: atenolol (antagonist; pA2 4.8-6.2; human; PMID 12920204)
- Approved drug: atenolol (antagonist; pKi 5.1-6.0; human; PMID 10079020, 15655528, 10372227, 41485077)
- Approved drug: betaxolol (antagonist; pKi 6.6-8.2; human; PMID 10079020, 15655528, 10372227, 41485077, 32832874, 36351797)
- Approved drug: bisoprolol (antagonist; pKi 5.8; rat; PMID 28400472)
- Approved drug: bisoprolol (antagonist; pA2 6.8-6.9; human; PMID 28400472, 24608857)
- Approved drug: bisoprolol (antagonist; pKi 6.3-6.5; human; PMID 28400472, 21865315, 10372227, 35762357, 41485077, 36351797)
- Approved drug: bunolol (antagonist; pA2 10.3; human; PMID 41289653)
- Approved drug: bunolol (antagonist, non-selective; pKi 10.1; human; PMID 41485077, 41289653)
- Approved drug: bupranolol (antagonist, non-selective; pKi 8.3-9.9; human; PMID 10079020, 15655528, 10411574, 41485077)
- Approved drug: carazolol (antagonist, partial agonist; pKi 9.9-10.5; human; PMID 20590599, 26385885, 41485077)
- Approved drug: carteolol (antagonist; pA2 9.9; human; PMID 41289653)
- Approved drug: carteolol (antagonist; pKi 9.7-9.8; human; PMID 41485077, 41289653)
- Approved drug: carvedilol (antagonist, partial agonist; pA2 10.6; human; PMID 28400472)
- Approved drug: carvedilol (antagonist, partial agonist; pKi 9.7; rat; PMID 28400472)
- Approved drug: carvedilol (antagonist, partial agonist, non-selective; pKi 9.4-10.6; human; PMID 15655528, 10411574, 28400472, 21865315, 10372227, 40887869, 41485077)
- Approved drug: esmolol (antagonist; pKi 5.2-5.7; human; PMID 27451411, 32832874, 36351797)
- Approved drug: labetalol (antagonist, non-selective; pKi 8.0-8.3; human; PMID 15655528, 21865315, 41485077)
- Approved drug: landiolol (antagonist; pKi 4.7-5.0; human; PMID 27451411, 41485077)
- Approved drug: metoprolol (antagonist; pKi 6.3-6.9; human; PMID 10079020, 15655528, 10372227, 41485077)
- Approved drug: nadolol (antagonist, non-selective; pKi 7.0-8.5; human; PMID 10411574, 41485077)
- Approved drug: nebivolol (antagonist; pA2 7.9; human; PMID 28400472)
- Approved drug: nebivolol (antagonist, partial agonist; pKi 6.9-7.9; human; PMID 20590599, 21865315, 36351797)
- Approved drug: oxprenolol (antagonist, partial agonist; pKi 9.0-9.4; human; PMID 41485077, 41289653)
- Approved drug: pindolol (antagonist, partial agonist; pKi 8.6-9.5; human; PMID 9131260, 20590599, 41485077, 41289653, 21870877)
- Approved drug: practolol (antagonist; pKi 5.0-5.2; human; PMID 10079020, 15655528, 41485077)
- Approved drug: propafenone (antagonist, non-selective; pKi 8.6; rat; PMID 6141285)
- Approved drug: propranolol (antagonist, non-selective; pKi 9.0-9.3; human; PMID 10079020, 15655528, 10372227, 40887869, 41485077, 32832874, 21870877, 7557816)
- Approved drug: propranolol (antagonist; pA2 8.7-9.6; human; PMID 12920204, 24608857, 41289653)
- Approved drug: sotalol (antagonist, non-selective; pKi 6.7-6.9; human; PMID 15655528, 41485077)
- Approved drug: timolol (antagonist; pKi 9.7-10.0; human; PMID 15655528, 41485077, 32832874)
- ATR-258 (agonist, biased agonist; pEC50 6.9; human)
- BI-167107 (agonist, partial agonist; pEC50 10.0; human; PMID 19875286)
- BRL37344 (agonist, partial agonist; pKi 5.0-6.5; human; PMID 9131260, 14730417, 20590599, 38332691)
- BRL37344 (agonist, partial agonist; pEC50 6.9; human; PMID 20590599)
- CGP12177 (agonist, partial agonist; pEC50 8.3-9.7; human; PMID 12237261, 24608857, 41485077, 41289653, 31624135, 15044629)
- CGP12177 (agonist, partial agonist; pKi 8.4-9.8; human; PMID 15655528, 9131260, 14730417, 40887869, 41485077, 41289653, 31624135, 23131596)
- ICI89406 (agonist, partial agonist; pEC50 7.2-7.3; human; PMID 23614528, 41485077)
- ICI89406 (agonist, partial agonist; pKi 6.8-7.1; human; PMID 15655528, 23614528, 41485077, 36351797)
- L748337 (agonist, partial agonist; pEC50 6.4; human; PMID 20590599, 36495629)
- L748337 (agonist, partial agonist; pKi 6.5-7.1; human; PMID 10411574, 20590599, 36495629)
- L748337 (agonist, partial agonist; pEC50 5.0; human)
- L755507 (agonist, partial agonist; pKi 6.8; human; PMID 20590599)
- L755507 (agonist, partial agonist; pEC50 7.1; human; PMID 20590599)
- Ro 363 (agonist, partial agonist; pKi 5.8-6.2; human; PMID 9117106, 11907156)
- SR59230A (agonist, partial agonist; pKi 7.2-9.3; human; PMID 10411574, 14730417, 20590599, 41485077, 36495629)
- SR59230A (agonist, partial agonist; pEC50 8.1-8.4; human; PMID 20590599, 41485077, 36495629)
- [125I]ICYP (agonist, partial agonist; pKd 10.6-11.4; human; PMID 8982677, 10079020, 10531390, 21883146)
- [3H](-)CGP12177 (agonist, partial agonist; pKd 9.7-9.8; human; PMID 15655528, 12237261, 25324048)
- bucindolol (agonist, partial agonist; pEC50 9.4-9.8; human; PMID 20590599, 41485077, 41289653)
- bucindolol (agonist, partial agonist; pKi 10.0-10.3; human; PMID 9131260, 20590599, 21865315, 41485077, 41289653)
- clenbuterol (agonist, selective; pEC50 9.2; human; PMID 20590599)
- clenbuterol (agonist; pKi 7.2-7.9; human; PMID 9131260, 20590599, 19245211, 25324048)
- cyanopindolol (agonist, partial agonist; pEC50 9.9-10.0; human; PMID 20590599, 26385885, 41485077)
- cyanopindolol (agonist, partial agonist; pKi 10.5-10.7; human; PMID 20590599, 26385885, 41485077)
- denopamine (agonist, partial agonist; pEC50 5.7-6.4; human; PMID 20590599, 31624135)
- denopamine (agonist, partial agonist; pKi 5.3-5.8; human; PMID 10531390, 20590599, 31624135)
- prenalterol (agonist, partial agonist; pKi 6.4; human; PMID 10531390)
- ractopamine (agonist, partial agonist; pEC50 7.6-7.8; human; PMID 20590599, 35732075)
- ractopamine (agonist, partial agonist, selective; pKi 6.7-6.9; human; PMID 20590599, 19245211)
- solabegron (agonist; pEC50 5.9; human; PMID 16640337, 37656760)
- solabegron (agonist; pEC50 5.0; human)
- xamoterol (agonist, partial agonist; pEC50 6.2-6.5; human; PMID 23614528, 41485077)
- xamoterol (agonist, partial agonist; pKi 5.8-6.1; human; PMID 10531390, 15655528, 23614528, 21865315, 41485077, 36351797)
- zinterol (agonist, selective; pEC50 9.5; human; PMID 20590599)
- zinterol (agonist; pKi 8.0; human; PMID 20590599)
- AS408 (allosteric modulator; PMID 32483378)
- compound 6 [PMID: 29769246] (allosteric modulator, positive; human; cooperativity; PMID 34580163)
- 7-methylcyanopindolol (antagonist; pKi 10.4; human; PMID 26385885)
- CGP12177 (antagonist, partial agonist; pKi 8.4-9.8; human; PMID 15655528, 9131260, 12237261, 40887869, 41485077, 41289653)
- CGP12177 (antagonist, partial agonist; pA2 8.9-10.0; human; PMID 12237261, 24608857)
- CGP20712A (antagonist; pKi 5.2; rat; PMID 28400472)
- CGP20712A (antagonist; pKi 5.4-6.1; human; PMID 10079020, 15655528, 10411574, 26385885, 28400472, 21865315, 2823947, 40887869, 41485077, 41289653, 32832874, 36495629)
- CGP20712A (antagonist; pA2 5.4-6.1; human; PMID 24608857, 41289653, 36495629)
- ICI118551 (antagonist; pKi 9.3; rat; PMID 20590599)
- ICI118551 (antagonist, selective; pKi 9.2-9.5; human; PMID 12237261, 26385885, 28400472, 21865315, 2823947, 40887869, 41485077, 41289653, 32832874, 36495629)
- ICI118551 (antagonist; pA2 8.8-10.0; human; PMID 12920204, 14645666, 12237261, 24608857, 41289653, 36495629)
- L748337 (antagonist, partial agonist; pA2 7.1; human; PMID 36495629)
- L748337 (antagonist, partial agonist; pKi 6.5-7.1; human; PMID 15655528, 10411574, 36495629)
- LK 204-545 (antagonist; pKi 4.8; rat; PMID 28400472)
- LK 204-545 (antagonist; pKi 5.3; human; PMID 10079020, 28400472)
- NDD-713 (antagonist; pKi 5.1; human; PMID 28400472)
- NDD-713 (antagonist; pKi 4.7; rat; PMID 28400472)
- NDD-825 (antagonist; pKi 5.3-5.6; human; PMID 28400472, 41485077)
- NDD-825 (antagonist; pKi 4.9; rat; PMID 28400472)
- NIHP (antagonist; pKi 6.0; human; PMID 10079020)
- NIP (antagonist; pKi 7.5; human; PMID 10079020)
- SR59230A (antagonist; pA2 8.4; human; PMID 36495629)
- SR59230A (antagonist; pKi 8.1-9.3; human; PMID 10411574, 20590599, 41485077, 36495629)
- [125I]ICYP (antagonist, partial agonist; pKd 10.6-11.4; human; It is necessary to use an excess of a β1-adrenoceptor-selective ligand such as CGP20712A in combination with this radioligand in order to allow visualisation of β2-adrenoceptor binding in native tissues.; PMID 8982677, 10079020, 10531390, 21883146)
- [3H](-)CGP12177 (antagonist, partial agonist; pKd 9.6; rat; PMID 28400472)
- [3H](-)CGP12177 (antagonist, partial agonist; pKd 9.7-9.8; human; PMID 15655528, 12237261, 28400472, 41485077, 36351797)
- [3H]dihydroalprenolol (antagonist; pKd 10.1; human; PMID 21883146)
- bevantolol (antagonist, partial agonist; pKi 7.3; human; PMID 41485077)
- bucindolol (antagonist, partial agonist; pKi 10.0-10.2; human; PMID 20590599, 21865315, 41485077, 41289653)
- cyanopindolol (antagonist, partial agonist; pKi 10.4-10.7; human; PMID 20590599, 26385885, 41485077)
- prenalterol (antagonist, partial agonist; pKi 6.4; human; PMID 10531390)

Rank order of potency: (-)-adrenaline > (-)-noradrenaline (Human)